Receptor: GJA8
Organism: Homo sapiens
Protein name: Gap junction alpha-8 protein

Ligands in cell-cell communication lists:
1. Calcium: listed by MEBOCOST; metabolite channel
2. GJA8 (Gap junction alpha-8 protein): listed by NeuronChatDB; Gap junction protein
3. Octanol: listed by MetaLinksDB; metabolite inhibition